Reaction: monacolin J carboxylate + O-[S-2-methylbutenoylpantetheine-4'-phosphoryl]serine residue = lovastatin carboxylate + ACP
Not balanced or not checked.
Compounds:
- monacolin J carboxylate (MNXM145769; chebi:79035), C19H29O5, charge -1, SMILES C[C@H]1C=C2C=C[C@H](C)[C@H](CC[C@@H](O)C[C@@H](O)CC(=O)[O-])[C@H]2[C@@H](O)C1
- O-[S-2-methylbutenoylpantetheine-4'-phosphoryl]serine residue (MNXM146210; chebi:82764), C19H33N3O9PS*2, charge -1, SMILES [*]N[C@@H](COP(=O)([O-])OCC(C)(C)[C@@H](O)C(=O)NCCC(=O)NCCSC(=O)[C@@H](C)CC)C([*])=O
- lovastatin carboxylate (MNXM146408; chebi:79038), C24H37O6, charge -1, SMILES CC[C@H](C)C(=O)O[C@H]1C[C@@H](C)C=C2C=C[C@H](C)[C@H](CC[C@@H](O)C[C@@H](O)CC(=O)[O-])[C@H]21
- ACP (MNXM740696; seedM:cpd11493)

The same reaction in each source database:
- ModelSEED: monacolin J acid + 2-methylbutanoyl-LovF = ACP + lovastatin acid

Names: monacolin J acid methylbutanoate transferase
EC numbers: 2.3.1.238 (monacolin J acid methylbutanoate transferase)
Source identifiers: ModelSEED rxn44334
MetaNetX MNXR185667
